PPP4C-PPP4R1 protein phosphatase 4 complex
Organism: Mus musculus
Complex Portal accession: CPX-157
Also called: PPP4C-PPP4R1 PP4 complex

PP2A-type phosphatase implicated in a variety of critical biological processes including regulation of histone deacetylase 3 activity and microtubule growth at the centrosome via dephosphorylation of Ndel1.

Gene Ontology: protein phosphatase 4 complex (GO:0030289); phosphoprotein phosphatase activity (GO:0004721)

Components:
1. Ppp4c (Serine/threonine-protein phosphatase 4 catalytic subunit, UniProt P97470)
2. Ppp4r1 (Serine/threonine-protein phosphatase 4 regulatory subunit 1, UniProt Q8K2V1)

EC: 3.1.3.16
Rhea reactions: RHEA:20629, RHEA:47004
Evidence: biological system reconstruction evidence based on orthology evidence used in manual assertion (ECO:0005544)